Gluconeogenesis in Pseudomonas syringae pv. syringae (strain B728a)

Class: Carbohydrate biosynthesis

Member: Fructose-1,6-bisphosphatase class 1, gene fbp (Psyr_0370), UniProt Q4ZZI0, EC 3.1.3.11
  beta-D-fructose 1,6-bisphosphate + H2O = beta-D-fructose 6-phosphate + phosphate [RHEA:11064]
  Cofactors: Mg(2+)
  Location: Cytoplasm
  Evidence for the pathway: by sequence model
Member: Phosphoenolpyruvate carboxykinase (ATP), gene pckA (Psyr_0168), UniProt Q500D1, EC 4.1.1.49
  oxaloacetate + ATP = phosphoenolpyruvate + ADP + CO2 [RHEA:18617]
  Cofactors: Mn(2+)
  Location: Cytoplasm
  Evidence for the pathway: by sequence model
Member: Glucose-6-phosphate isomerase, gene pgi (Psyr_0826), UniProt Q4ZY88, EC 5.3.1.9
  alpha-D-glucose 6-phosphate = beta-D-fructose 6-phosphate [RHEA:11816]
  Location: Cytoplasm
  Function: Catalyzes the reversible isomerization of glucose-6-phosphate to fructose-6-phosphate.
  Evidence for the pathway: by sequence model
Member: Triosephosphate isomerase, gene tpiA (Psyr_4184), UniProt P95576, EC 5.3.1.1
  D-glyceraldehyde 3-phosphate = dihydroxyacetone phosphate [RHEA:18585]
  Location: Cytoplasm
  Evidence for the pathway: by sequence model
